Organism: Staphylococcus aureus subsp. aureus USA300_TCH1516
Source: Abasy Atlas

Targets (19):
- Sauraur_010100001733, hypothetical bacteriophage protein
- USA300HOU_0234, [formate-C-acetyltransferase]-activating enzyme
- USA300HOU_0622, staphylococcal accessory regulator A
- USA300HOU_0233, formate acetyltransferase
- Sauraur_010100006736, formate C-acetyltransferase
- lrgB (USA300HOU_0274), antiholin-like protein LrgB
- lrgA (USA300HOU_0273), murein hydrolase regulator LrgA
- USA300HOU_0709, MarR family transcriptional regulator
- Sauraur_010100004132, alpha-hemolysin
- Sauraur_010100011252, truncated beta-hemplysin
- USA300HOU_nc0020
- Sauraur_010100012414, murein hydrolase regulator LrgA
- USA300HOU_1099, alpha-hemolysin
- USA300HOU_0835, osmotically inducible protein OsmC
- Sauraur_010100012419, murein hydrolase regulator LrgB
- Sauraur_010100007073, osmotically inducible protein OsmC
- Sauraur_010100006741, [formate-C-acetyltransferase]-activating enzyme
- Sauraur_010100008800, possible MarR family transcriptional regulator
- USA300HOU_1434, hypothetical protein

Regulon: Sauraur_010100012958 regulon
